Target: hsa-miR-135a
Organism: Homo sapiens
Identifier: MIMAT0000428

Regulation collected from pathway and interaction resources:
- LMX1A (LIM homeobox transcription factor 1-alpha) induces transcription of hsa-miR-135a [TransmiR; PMID 27502145]